MNXR120866: reaction in the MetaNetX namespace

Reaction: diphosphate (MNXM11) + 3-amino-4-hydroxybenzoate-adenylate (MNXM166124) = H(+) (MNXM1) + ATP (MNXM3) + 3-amino-4-hydroxybenzoate (MNXM5513)
Mass and charge balanced.
Compounds:
- diphosphate (MNXM11; chebi:33019), HO7P2, charge -3, SMILES [H]OP(=O)([O-])OP(=O)([O-])[O-]
- 3-amino-4-hydroxybenzoate-adenylate (MNXM166124; metacycM:CPD-18767), C17H18N6O9P, charge -1, SMILES NC1=CC(C(=O)OP(=O)([O-])OC[C@H]2O[C@@H](N3C=NC4=C3N=CN=C4N)[C@H](O)[C@@H]2O)=CC=C1O
- H(+) (MNXM1; mnx:PROTON), H, charge 1, SMILES [H+]
- ATP (MNXM3; chebi:30616), C10H12N5O13P3, charge -4, SMILES NC1=NC=NC2=C1N=CN2[C@@H]1O[C@H](COP(=O)([O-])OP(=O)([O-])OP(=O)([O-])[O-])[C@@H](O)[C@H]1O
- 3-amino-4-hydroxybenzoate (MNXM5513; chebi:60005), C7H6NO3, charge -1, SMILES NC1=CC(C(=O)[O-])=CC=C1O
EC numbers: 2.7.7.M8

The same reaction in each source database:
- MetaCyc RXN-17361: 3-amino-4-hydroxybenzoate + ATP + H+ => 3-amino-4-hydroxybenzoate-adenylate + diphosphate
- ModelSEED rxn45848: ATP + 3,4-AHBA = PPi + 3-amino-4-hydroxybenzoate-adenylate
